Reaction: a 2-[(omega-methylsulfanyl)alkyl]malate = a 3-[(omega-methylsulfanyl)alkyl]malate
Not balanced or not checked.
Compounds:
- a 2-[(omega-methylsulfanyl)alkyl]malate (MNXM730316; metacycM:CPD-19482), C6H8O5S*, charge -2, SMILES CS[*]CC(O)(CC(=O)[O-])C(=O)[O-]
- a 3-[(omega-methylsulfanyl)alkyl]malate (MNXM730401; metacycM:CPD-19483), C6H8O5S*, charge -2, SMILES CS[*]CC(C(=O)[O-])C(O)C(=O)[O-]

The same reaction in each source database:
- MetaCyc: a 2-[(omega-methylsulfanyl)alkyl]malate <=> a 3-[(omega-methylsulfanyl)alkyl]malate
- ModelSEED: CPD-19482 = CPD-19483

Names: 2-(omega-methylthio)alkylmalate dehydratase
EC numbers: 4.2.1.170 (2-(omega-methylthio)alkylmalate dehydratase)
Source identifiers: MetaCyc RXN-18196, ModelSEED rxn43091
MetaNetX MNXR121488
